Organism: Homo sapiens
Source: CollecTRI2
Regulator class: DNA-binding transcription factor
Content: signed links from curated resources and from text mining of abstracts (ExTRI2); counts in brackets are statements of an increase or a decrease

Activated targets (3):
- TP53 (tumor protein p53): ExTRI2; PMID 22945289
- FAS (Fas cell surface death receptor): ExTRI2; PMID 22945289
- PERP (p53 apoptosis effector related to PMP22): ExTRI2; PMID 22945289

Regulator: ZNF385B (zinc finger protein 385B)
